Organism: Stenotrophomonas maltophilia (strain R551-3)

Sub-pathway: UMP from uracil
Step 1 of 1: Uracil phosphoribosyltransferase, gene upp (Smal_1556), UniProt B4SS22, EC 2.4.2.9
  UMP + diphosphate = 5-phospho-alpha-D-ribose 1-diphosphate + uracil [RHEA:13017]
  Cofactors: Mg(2+)
  Regulation: Allosterically activated by GTP.
  Evidence for the pathway: by sequence model

Pathway: UMP biosynthesis via salvage pathway (pyrimidine metabolism) in Stenotrophomonas maltophilia (strain R551-3).
